Pathway figure: Neuroprotective/apoptotic intracellular cascades at baseline and as mitigated by mood stabilizers in BD
Paper: Second messenger/signal transduction pathways in major mood disorders: moving from membrane to mechanism of action, part II: bipolar disorder. Mark J. Niciu, et al. CNS Spectr. ;18(5):242-251. PMC3936782, F2
Text mining of the figure suggests these Homo sapiens genes: BDNF, CAD, APAF1, BID, BAD, BAX

Caption: Neuroprotective/apoptotic intracellular cascades at baseline and as mitigated by mood stabilizers in BD. The canonical brain-derived neurotrophic factor (BDNF)/TrkB signaling pathway is presented to highlight its potent neurotrophic/mitogenic effects, which occurs partially via the inhibition of apoptosis. As described in Part I: , BDNF binds to TrkB, which stimulates a panoply of intracellular modulators that culminates in the transcription of neuroprotective genes (for the sake of presentation, these effects are collapsed by a dashed line with doubled dividers). On the pro-apoptotic end, increased intracellular calcium overloads mitochondrial calcium homeostatic regulatory mechanisms. This impairs the respiratory chain (complex I function), eventually resulting in decreased ATP levels and increasing reactive oxygen species (ROS) production (again, for the sake of presentation, the intermediaries between increased intracellular calcium and ROS have been collapsed by a dashed line with double dividers). ROS not only exert genotoxic effects but also act on a number of ion channels. This vicious cycle further increases intracellular calcium influx and apoptosis. Lithium and mood stabilizing antiepileptic drugs activate the ERK/MAPK cascade, thereby increasing the expression of B-cell lymphoma 2 (Bcl-2), a critical anti-apoptotic regulator. In the presence of neuropsychiatric insults (“death signals”), eg, chronic stress or prolonged sleep deprivation, increased extrasynaptic glutamate “spill-over” increases intracellular calcium (again, due to the loss of mitochondrial membrane integrity and release from intracellular stores). As a result, many destructive cascades commence and converge on final common pathways, ie, the activation of nucleic acid-cleaving caspases and excessive ROS production. Mitochondrial membrane damage also releases cytochrome C, which promotes apoptosis by caspase stimulation and the inhibition of the basal inhibitors of apoptosis (IAPs). Lithium decreases caspase3 transcription, which has powerful pro-apoptotic effects. In sum, lithium and other mood stabilizing drugs display potent pharmacological properties that either stimulate or inhibit the expression of many anti- or pro-apoptotic genes, respectively. Pro-apoptotic proteins are represented by maroon, and anti-apoptotic proteins are in green. Li, lithium; AED, antiepileptic mood stabilizer drugs; BDNF, brain-derived neurotrophic factor; MAPK, mitogen-activated protein kinase; ERK, extracellular-regulated kinase; GSK-3β, glycogen synthase kinase-3 beta; Bcl, B-cell lymphoma; Bax, Bcl-associated X-protein; Bad, Bcl-associated death promoter; Bid, BH3 domain-interacting death agonist; cCytC, cytosolic cytochrome C; APAF1, apoptotic protease activating factor 1; IAPs, inhibitors of apoptosis; iCa2+, intracellular calcium cation; H202, hydrogen peroxide; OH•, hydroxyl radical; ONOO−, peroxynitrite; CAD, caspase-activated DNase; p53, tumor suppressor protein of 53 kilodaltons; NMDA-R, N-methyl-D-aspartate receptor.
